malonyl-CoA/(S)-methylmalonyl-CoA:4-nitrobenzoyl-CoA (methyl)malonyltransferase (demethyldeoxyspectinabilin-forming)
KEGG reaction R12468

Equation:
4-Nitrobenzoyl-CoA + Malonyl-CoA + 6 (S)-Methylmalonyl-CoA + 6 NADPH + 6 H+ <=> Demethyldeoxyspectinabilin + 7 CO2 + 8 CoA + 6 NADP+ + 5 H2O

Compounds:
H2O (C00001, H2O)
NADPH (C00005, C21H30N7O17P3)
NADP+ (C00006, C21H29N7O17P3)
CoA (C00010, C21H36N7O16P3S)
CO2 (C00011, CO2)
H+ (C00080, H)
Malonyl-CoA (C00083, C24H38N7O19P3S)
(S)-Methylmalonyl-CoA (C00683, C25H40N7O19P3S)
4-Nitrobenzoyl-CoA (C22178, C28H39N8O19P3S)
Demethyldeoxyspectinabilin (C22179, C27H31NO5)

Enzymes:
spectinabilin polyketide synthase system (EC 2.3.1.290)

Cross-references:
RHEA: 58947
